Organism: Homo sapiens
Source: DisGeNet, disease

Members (52):
1. ABCF1, AGT, AHR, CASP1, CCL11, CCL17, CCL19, CCL2, CCL20, CCL24, CCL4, CCL7, CCL8, CCR1, CCR2, CCR6, CCR9, CD40LG, CSF2, CX3CL1, CXCL1, CXCL5, CXCL9, CXCR2, CXCR3, HMOX1, IFNG, IL13, IL17A, IL18, IL1B, IL1R1, IL1R2, IL2RB, IL33, IL4, IL5RA, IL6, IL6ST, ITGB2, MYD88, MYLK, PARP1, PF4, POMC, SIRT1, SPP1, TGFB1, TLR4, TNF
2. TNFRSF1A, TNFRSF1B

Category: Pneumonia